mandelate degradation to acetyl-CoA

Organisms with evidence: Pseudomonas putida, Antirrhinum majus, Arabidopsis thaliana, Escherichia coli str. K-12 substr. MG1655, Comamonas testosteroni CNB-1, Pseudomonas putida F1, Bordetella sp. 10d, Pseudomonas sp. CF600, Clostridium acetobutylicum ATCC 824, Salmonella enterica subsp. enterica serovar Typhimurium str. LT2, Chlamydomonas reinhardtii, Bilophila wadsworthia, Pseudomonas sp. Y2, Pseudomonas knackmussii, Pseudomonas reinekei, Cupriavidus pinatubonensis JMP134
Source: MetaCyc
The source copy stores no step order; order and directions below are inferred from shared metabolites.

Reactions in order:
1. (R)-mandelate => (S)-mandelate (EC 5.1.2.2; MANDELATE-RACEMASE-RXN)
   enzyme: mandelate racemase [Pseudomonas putida], encoded by mdlA (P11444); inhibited by alpha-phenylglycidate (allosteric)
2. (S)-mandelate + an oxidized unknown electron carrier => phenylglyoxylate + a reduced unknown electron carrier (EC 1.1.99.31; MANDELATE-DEHYDROGENASE-RXN)
   enzyme: (S)-2-hydroxy-2-phenylacetate:acceptor 2-oxidoreductase [Pseudomonas putida], encoded by mdlB (P20932); cofactors: FMN; located in membrane
3. phenylglyoxylate + H+ => benzaldehyde + CO2 (EC 4.1.1.7; BENZOYLFORMATE-DECARBOXYLASE-RXN)
   enzyme: benzoylformate carboxy-lyase [Pseudomonas putida], encoded by mdlC (P20906)
4. benzaldehyde + H2O + NAD+ <=> benzoate + NADH + 2 H+ (EC 1.2.1.28; BENZALDEHYDE-DEHYDROGENASE-NAD+-RXN)
   enzyme: benzaldehyde dehydrogenase, gene not recorded; inhibited by Cu2+
   enzyme: benzaldehyde dehydrogenase [Pseudomonas putida], encoded by ntnC (O52642), xylC (P43503)
   enzyme: benzaldehyde dehydrogenase, gene not recorded; inhibited by benzaldehyde
   enzyme: 4-hydroxybenzaldehyde dehydrogenase [Antirrhinum majus], encoded by BALDH
   enzyme: 4-hydroxybenzaldehyde dehydrogenase [Arabidopsis thaliana], encoded by AAO4
5. benzaldehyde + H2O + NADP+ => benzoate + NADPH + 2 H+ (EC 1.2.1.7; BENZALDEHYDE-DEHYDROGENASE-NADP+-RXN)
   enzyme: NADP+-benzaldehyde dehydrogenase [Pseudomonas putida], encoded by mdlD (Q84DC3)
   follows step 3
6. benzoate + NADH + H+ + oxygen => 3,5-cyclohexadiene-1,2-diol-1-carboxylate + NAD+ (EC 1.14.12.10; BENZOATE-12-DIOXYGENASE-RXN)
   enzyme: benzoate 1,2-dioxygenase [Pseudomonas putida], encoded by xylY (P23100) + xylX (P23099) + xylZ (P23101)
   enzyme: benzoate,NADH:oxygen oxidoreductase (1,2-hydroxylating), gene not recorded (protein benzoate 1,2-dioxygenase hydroxylase β subunit + benzoate 1,2-dioxygenase hydroxylase α subunit + benzoate 1,2-dioxygenase electron transfer subunit); cofactors: a [2Fe-2S] iron-sulfur cluster, FAD
   enzyme: benzoate,NADH:oxygen oxidoreductase (1,2-hydroxylating), encoded by benC, benA, benB
   follows step 4
7. 3,5-cyclohexadiene-1,2-diol-1-carboxylate + NAD+ => catechol + CO2 + NADH (EC 1.3.1.25; 1.3.1.25-RXN)
   enzyme: 1,6-dihydroxycyclohexa-2,4-diene-1-carboxylate dehydrogenase [Pseudomonas putida], encoded by xylL (P23102)
   enzyme: 1,2-dihyroxy-3,5-cyclohexadiene-1-carboxylate dehydrogenase [Pseudomonas putida], encoded by xylL (P23102)
   enzyme: (1R,6S)-1,6-dihydroxycyclohexa-2,4-diene-1-carboxylate:NAD+ oxidoreductase (decarboxylating), encoded by benD (Q0KAB0)
8. catechol + oxygen => (2Z,4E)-2-hydroxy-6-oxohexa-2,4-dienoate + H+ (EC 1.13.11.2; CATECHOL-23-DIOXYGENASE-RXN)
   enzyme: catechol dioxygenase, gene not recorded
   enzyme: catechol 2,3-dioxygenase, gene not recorded
   enzyme: catechol 2,3-dioxygenase [Pseudomonas putida], encoded by xylE (P06622); cofactors: Fe2+
9. (2Z,4E)-2-hydroxy-6-oxohexa-2,4-dienoate + H2O => (2Z)-2-hydroxypenta-2,4-dienoate + formate + H+ (EC 3.7.1.9; 3.7.1.9-RXN)
   enzyme: 2-hydroxymuconic semialdehyde hydrolase [Pseudomonas putida], encoded by xylF (P23106)
10. (2Z)-2-hydroxypenta-2,4-dienoate + H2O => (S)-4-hydroxy-2-oxopentanoate (EC 4.2.1.80; 2-OXOPENT-4-ENOATE-HYDRATASE-RXN)
   enzyme: 2-oxopent-4-enoate hydratase, gene not recorded
   enzyme: 2-oxopent-4-enoate hydratase [Pseudomonas putida], encoded by xylJ (P23107), cmtF, todG
   enzyme: 2-oxopent-4-enoate hydratase [Escherichia coli], encoded by mhpD (b0350); cofactors: Mn2+; inhibited by oxalate; located in cytosol
   enzyme: 2-oxopent-4-enoate hydratase [Comamonas testosteroni], encoded by cnbE (Q38M38)
   enzyme: 2-oxopent-4-enoate hydratase, gene not recorded; cofactors: Mg2+; inhibited by Hg2+
   enzyme: 2-oxopent-4-enoate hydratase [Bordetella sp. 10d], encoded by ahdF
11. (S)-4-hydroxy-2-oxopentanoate <=> acetaldehyde + pyruvate (EC 4.1.3.39; MHPELY-RXN)
   enzyme: 4-hydroxy-2-oxovalerate aldolase, gene not recorded
   enzyme: 4-hydroxy-2-oxovalerate aldolase [Pseudomonas putida], encoded by todH (Pput_2873), xylK (P51019), cmtG
   enzyme: 4-hydroxy-2-oxovalerate aldolase [Pseudomonas sp. CF600], encoded by dmpG (P51016); activated by Mn2+ (allosteric); inhibited by Zn2+ (allosteric), NADH
   enzyme: 4-hydroxy-2-oxovalerate aldolase [Escherichia coli], encoded by mhpE (b0352); located in cytosol
12. acetaldehyde + coenzyme A + NAD+ <=> acetyl-CoA + NADH + H+ (EC 1.2.1.10; ACETALD-DEHYDROG-RXN)
   enzyme: acylating aldehyde dehydrogenase [Pseudomonas putida], encoded by todI (Q51949)
   enzyme: acetaldehyde dehydrogenase [Clostridium acetobutylicum], encoded by adhE (CA_P0162)
   enzyme: acetaldehyde dehydrogenase [Escherichia coli], encoded by adhE (b1241); cofactors: Fe2+; activated by a thiol, 3-pyridinecarboxaldehyde adenine dinucleotide, NAD+; inhibited by AMP (competitive), guaiacol, ADP-D-ribose, benzaldehyde (competitive), AMP; located in cytosol
   enzyme: acetaldehyde dehydrogenase (acetylating) [Salmonella enterica], encoded by eutE (STM2463)
   enzyme: acetaldehyde dehydrogenase (acetylating) [Escherichia coli], encoded by mhpF (b0351); inhibited by acetaldehyde (competitive); located in cytosol
   enzyme: acetaldehyde dehydrogenase [Chlamydomonas reinhardtii], encoded by ADH1 (A8JI07); located in chloroplast
   enzyme: acetaldehyde dehydrogenase [Escherichia coli], encoded by eutE (b2455); located in cytosol
   enzyme: acetaldehyde dehydrogenase, gene not recorded
   enzyme: aldehyde dehydrogenase, gene not recorded
   enzyme: acetaldehyde dehydrogenase (acylating) [Pseudomonas sp. CF600], encoded by dmpF (Q52060)
   enzyme: acetaldehyde dehydrogenase (acetylating) [Bilophila wadsworthia], encoded by adhE (HMPREF0179_00640)
   enzyme: acetaldehyde dehydrogenase [Pseudomonas putida], encoded by cmtH
13. succinyl-CoA + acetyl-CoA <=> 3-oxoadipyl-CoA + coenzyme A (EC 2.3.1.174; RXN-3641)
   enzyme: β-ketoadipyl CoA thiolase, gene not recorded (protein β-ketoadipyl CoA thiolase subunit); inhibited by Cu2+, 5-chloro-4-oxopentanoate (uncompetitive), 2-chloro-3-oxoadipate (uncompetitive), 2-hydroxy-3-oxoadipate (uncompetitive), Zn2+, hydrogen cyanide
   enzyme: 3-oxoadipyl-CoA thiolase [Pseudomonas sp. Y2], encoded by paaJ (Q845J8)
   enzyme: β-ketoadipyl-CoA thiolase [Escherichia coli], encoded by paaJ (b1397); located in cytosol
   enzyme: succinyl-CoA:acetyl-CoA C-succinyltransferase [Pseudomonas putida], encoded by pcaF (Q51956)
   enzyme: beta-ketoadipyl-CoA thiolase [Pseudomonas knackmussii], encoded by pcaF
14. catechol + oxygen => 2 H+ + cis,cis-muconate (EC 1.13.11.1; CATECHOL-12-DIOXYGENASE-RXN)
   enzyme: catechol 1,2-dioxygenase [Pseudomonas putida], encoded by catA (Q9AEQ0)
   enzyme: catechol-1,2-dioxygenase [Pseudomonas reinekei], encoded by catA (A0F0B5)
   enzyme: catechol 1,2-dioxygenase [Pseudomonas reinekei], encoded by salD (Q0VH42)
   follows step 7
15. H+ + cis,cis-muconate => (+)-muconolactone (EC 5.5.1.1; MUCONATE-CYCLOISOMERASE-RXN)
   enzyme: (+)-muconolactone cycloisomerase [Pseudomonas reinekei], encoded by salC (Q4KPK2)
   enzyme: 2,5-dihydro-5-oxofuran-2-acetate lyase (decyclizing), gene not recorded (protein chloromuconate cycloisomerase subunit)
   enzyme: muconate cycloisomerase [Pseudomonas reinekei], encoded by catB (A0F0B3), salC (Q4KPK2)
   enzyme: muconate cycloisomerase [Pseudomonas putida], encoded by catB (P08310); cofactors: Mn2+
16. (+)-muconolactone => (4,5-dihydro-5-oxofuran-2-yl)-acetate (EC 5.3.3.4; MUCONOLACTONE-DELTA-ISOMERASE-RXN)
   enzyme: muconolactone isomerase [Ralstonia eutropha], encoded by catC (Reut_A1690)
   enzyme: muconolactone isomerase [Pseudomonas putida], encoded by catC (P00948)
   enzyme: muconolactone isomerase [Pseudomonas reinekei], encoded by catC (A0F0B4)
17. H2O + (4,5-dihydro-5-oxofuran-2-yl)-acetate => H+ + 3-oxoadipate (EC 3.1.1.24; 3-OXOADIPATE-ENOL-LACTONASE-RXN)
   enzyme: β-ketoadipate enol-lactone hydrolase [Pseudomonas putida], encoded by pcaD (Q88N36)
18. succinyl-CoA + 3-oxoadipate <=> succinate + 3-oxoadipyl-CoA (EC 2.8.3.6; 3-OXOADIPATE-COA-TRANSFERASE-RXN)
   enzyme: β-ketoadipate:succinyl CoA transferase [Pseudomonas putida], encoded by pcaI (Q01103) + pcaJ (P0A102)

Genes (46): mdlA, mdlB, mdlC, ntnC, xylC, BALDH, AAO4, mdlD, xylY, xylX, xylZ, benC, benA, benB, xylL, benD, xylE, xylF, xylJ, mhpD, cnbE, cmtF, todG, ahdF, todH, dmpG, xylK, mhpE, cmtG, todI, adhE, eutE, mhpF, ADH1, dmpF, cmtH, paaJ, pcaF, catA, salD, salC, catB, catC, pcaD, pcaI, pcaJ

Identifier: PWY-6957
Pathway class: Mandelate Degradation
Sub-pathways: catechol degradation to beta-ketoadipate; catechol degradation to 2-hydroxypentadienoate I; mandelate degradation I; 3-oxoadipate degradation; benzoate degradation I (aerobic); 2-hydroxypenta-2,4-dienoate degradation
Expected taxonomic range: Pseudomonadota
Key reactions: (S)-2-hydroxy-2-phenylacetate:acceptor 2-oxidoreductase; benzoate,NADH:oxygen oxidoreductase (1,2-hydroxylating); (S)-2-hydroxy-2-phenylacetate:acceptor 2-oxidoreductase; catechol 1,2-dioxygenase; catechol 1,2-dioxygenase
